- Malacoplasma penetrans (strain HF-2) (Mycoplasma penetrans): rsmA (Q8EU92; by sequence model)
- Mannheimia succiniciproducens (strain KCTC 0769BP / MBEL55E): rsmA (Q65UX3; by sequence model)
- Maricaulis maris (strain MCS10) (Caulobacter maris): rsmA (Q0AQC3; by sequence model)
- Maridesulfovibrio salexigens (strain ATCC 14822 / DSM 2638 / NCIMB 8403 / VKM B-1763) (Desulfovibrio salexigens): rsmA (C6BSW3; by sequence model)
- Marinobacter nauticus (strain ATCC 700491 / DSM 11845 / VT8) (Marinobacter aquaeolei): rsmA (A1U6F8; by sequence model)
- Marinomonas sp. (strain MWYL1): rsmA (A6VU53; by sequence model)
- Mesomycoplasma hyopneumoniae (strain 232) (Mycoplasma hyopneumoniae): rsmA (Q5ZZN4; by sequence model)
- Mesomycoplasma hyopneumoniae (strain 7448) (Mycoplasma hyopneumoniae): rsmA (Q4A775; by sequence model)
- Mesomycoplasma hyopneumoniae (strain J / ATCC 25934 / NCTC 10110) (Mycoplasma hyopneumoniae): rsmA (Q4A936; by sequence model)
- Mesoplasma florum (strain ATCC 33453 / NBRC 100688 / NCTC 11704 / L1) (Acholeplasma florum): rsmA (Q6F2B4; by sequence model)
- Mesorhizobium japonicum (strain LMG 29417 / CECT 9101 / MAFF 303099) (Mesorhizobium loti (strain MAFF 303099)): rsmA (Q984S7; by sequence model)
- Metamycoplasma arthritidis (strain 158L3-1) (Mycoplasma arthritidis): rsmA (B3PLS2; by sequence model)
- Methylibium petroleiphilum (strain ATCC BAA-1232 / LMG 22953 / PM1): rsmA (A2SC77; by sequence model)
- Methylobacillus flagellatus (strain ATCC 51484 / DSM 6875 / VKM B-1610 / KT): rsmA (Q1GZB8; by sequence model)
- Methylobacterium radiotolerans (strain ATCC 27329 / DSM 1819 / JCM 2831 / NBRC 15690 / NCIMB 10815 / 0-1): rsmA (B1LVB8; by sequence model)
- Methylococcus capsulatus (strain ATCC 33009 / NCIMB 11132 / Bath): rsmA (Q60B77; by sequence model)
- Moorella thermoacetica (strain ATCC 39073 / JCM 9320): rsmA (Q2RME8; by sequence model)
- Mycobacterium avium (strain 104): rsmA (A0QBW0; by sequence model)
- Mycobacterium bovis (strain ATCC BAA-935 / AF2122/97): rsmA (P66661; by sequence model)
- Mycobacterium bovis (strain BCG / Pasteur 1173P2): rsmA (A1KHE8; by sequence model)
- Mycobacterium bovis (strain BCG / Tokyo 172 / ATCC 35737 / TMC 1019): rsmA (C1AM01; by sequence model)
- Mycobacterium leprae (strain Br4923): rsmA (B8ZU59; by sequence model)
- Mycobacterium leprae (strain TN): rsmA (Q9CD52; by sequence model)
- Mycobacterium sp. (strain JLS): rsmA (A3Q5I0; by sequence model)
- Mycobacterium sp. (strain KMS): rsmA (A1UL32; by sequence model)
- Mycobacterium sp. (strain MCS): rsmA (Q1B416; by sequence model)
- Mycobacterium tuberculosis (strain ATCC 25177 / H37Ra): rsmA (A5U153; by sequence model)
- Mycobacterium tuberculosis (strain ATCC 25618 / H37Rv): ksgA (P9WH07; by sequence model)
- Mycobacterium tuberculosis (strain CDC 1551 / Oshkosh): ksgA (P9WH06; by sequence model)
- Mycolicibacterium gilvum (strain PYR-GCK) (Mycobacterium gilvum (strain PYR-GCK)): rsmA (A4T6P3; by sequence model)
- Mycolicibacterium paratuberculosis (strain ATCC BAA-968 / K-10) (Mycobacterium paratuberculosis): rsmA (Q741W2; by sequence model)
- Mycolicibacterium vanbaalenii (strain DSM 7251 / JCM 13017 / BCRC 16820 / KCTC 9966 / NRRL B-24157 / PYR-1) (Mycobacterium vanbaalenii): rsmA (A1TEH3; by sequence model)
- Mycoplasma capricolum subsp. capricolum (strain California kid / ATCC 27343 / NCTC 10154): rsmA (P43038; by sequence model)
- Mycoplasma mobile (strain ATCC 43663 / 163K / NCTC 11711) (Mesomycoplasma mobile): rsmA (Q6KH80; by sequence model)
- Mycoplasma mycoides subsp. mycoides SC (strain CCUG 32753 / NCTC 10114 / PG1): rsmA (Q6MUM4; by sequence model)
- Mycoplasmoides gallisepticum (strain R(low / passage 15 / clone 2)) (Mycoplasma gallisepticum): rsmA (Q7NC69; by sequence model)
- Mycoplasmoides genitalium (strain ATCC 33530 / DSM 19775 / NCTC 10195 / G37) (Mycoplasma genitalium): rsmA (P47701; by sequence model)
- Mycoplasmoides pneumoniae (strain ATCC 29342 / M129 / Subtype 1) (Mycoplasma pneumoniae): rsmA (P75113; by sequence model)
- Mycoplasmopsis pulmonis (strain UAB CTIP) (Mycoplasma pulmonis): rsmA (Q98RJ3; by sequence model)
- Mycoplasmopsis synoviae (strain 53) (Mycoplasma synoviae): rsmA (Q4A645; by sequence model)
- Myxococcus xanthus (strain DK1622): rsmA (Q1DAP2; by sequence model)
- Natranaerobius thermophilus (strain ATCC BAA-1301 / DSM 18059 / JW/NM-WN-LF): rsmA (B2A3L9; by sequence model)
- Neisseria gonorrhoeae (strain ATCC 700825 / FA 1090): rsmA (Q5F9W4; by sequence model)
- Neisseria gonorrhoeae (strain NCCP11945): rsmA (B4RJV5; by sequence model)
- Neisseria meningitidis serogroup A / serotype 4A (strain DSM 15465 / Z2491): rsmA (Q9JVC2; by sequence model)
- Neisseria meningitidis serogroup B (strain ATCC BAA-335 / MC58): rsmA (Q9K0B7; by sequence model)
- Neisseria meningitidis serogroup C (strain 053442): rsmA (A9M352; by sequence model)
- Neisseria meningitidis serogroup C / serotype 2a (strain ATCC 700532 / DSM 15464 / FAM18): rsmA (A1KSW0; by sequence model)
- Nitratidesulfovibrio vulgaris (strain ATCC 29579 / DSM 644 / CCUG 34227 / NCIMB 8303 / VKM B-1760 / Hildenborough) (Desulfovibrio vulgaris): rsmA (Q72B41; by sequence model)
- Nitratidesulfovibrio vulgaris (strain DP4) (Desulfovibrio vulgaris): rsmA (A1VD65; by sequence model)
- Nitrobacter hamburgensis (strain DSM 10229 / NCIMB 13809 / X14): rsmA (Q1QKW0; by sequence model)
- Nitrobacter winogradskyi (strain ATCC 25391 / DSM 10237 / CIP 104748 / NCIMB 11846 / Nb-255): rsmA (Q3SRZ8; by sequence model)
- Nitrosococcus oceani (strain ATCC 19707 / BCRC 17464 / JCM 30415 / NCIMB 11848 / C-107): rsmA (Q3JAF3; by sequence model)
- Nitrosomonas europaea (strain ATCC 19718 / CIP 103999 / KCTC 2705 / NBRC 14298): rsmA (Q82W15; by sequence model)
- Nitrosomonas eutropha (strain DSM 101675 / C91 / Nm57): rsmA (Q0AGQ8; by sequence model)
- Nitrosospira multiformis (strain ATCC 25196 / NCIMB 11849 / C 71): rsmA (Q2YBP5; by sequence model)
- Nocardia farcinica (strain IFM 10152): rsmA (Q5YPY6; by sequence model)
- Nostoc punctiforme (strain ATCC 29133 / PCC 73102): rsmA (B2J0A6; by sequence model)
- Nostoc sp. (strain PCC 7120 / SAG 25.82 / UTEX 2576): rsmA (Q8YS62; by sequence model)
- Novosphingobium aromaticivorans (strain ATCC 700278 / DSM 12444 / CCUG 56034 / CIP 105152 / NBRC 16084 / F199): rsmA (Q2G9Z2; by sequence model)
- Oceanobacillus iheyensis (strain DSM 14371 / CIP 107618 / JCM 11309 / KCTC 3954 / HTE831): rsmA (P59155; by sequence model)
- Oenococcus oeni (strain ATCC BAA-331 / PSU-1): rsmA (Q04DR8; by sequence model)
- Oleidesulfovibrio alaskensis (strain ATCC BAA-1058 / DSM 17464 / G20) (Desulfovibrio alaskensis): rsmA (Q30ZP0; by sequence model)
- Onion yellows phytoplasma (strain OY-M): rsmA (Q6YPJ4; by sequence model)
- Opitutus terrae (strain DSM 11246 / JCM 15787 / PB90-1): rsmA (B1ZW80; by sequence model)
- Paenarthrobacter aurescens (strain TC1): rsmA (A1R4F7; by sequence model)
- Parabacteroides distasonis (strain ATCC 8503 / DSM 20701 / CIP 104284 / JCM 5825 / NCTC 11152): rsmA (A6LF39; by sequence model)
- Paraburkholderia phymatum (strain DSM 17167 / CIP 108236 / LMG 21445 / STM815) (Burkholderia phymatum): rsmA (B2JCX3; by sequence model)
- Paraburkholderia phytofirmans (strain DSM 17436 / LMG 22146 / PsJN) (Burkholderia phytofirmans): rsmA (B2SX63; by sequence model)
- Paraburkholderia xenovorans (strain LB400): rsmA (Q145L1; by sequence model)
- Paracidovorax citrulli (strain AAC00-1) (Acidovorax citrulli): rsmA (A1TWF5; by sequence model)
- Paracoccus denitrificans (strain Pd 1222): rsmA (A1B0G4; by sequence model)
- Paramagnetospirillum magneticum (strain ATCC 700264 / AMB-1) (Magnetospirillum magneticum): rsmA (Q2W0V3; by sequence model)
- Parasynechococcus marenigrum (strain WH8102): rsmA (Q7U7D3; by sequence model)
- Pasteurella multocida (strain Pm70): rsmA (Q9CLL5; by sequence model)
- Pectobacterium atrosepticum (strain SCRI 1043 / ATCC BAA-672) (Erwinia carotovora subsp. atroseptica): rsmA (Q6D0E0; by sequence model)
- Pectobacterium carotovorum subsp. carotovorum (strain PC1): rsmA (C6DEY6; by sequence model)
- Pediococcus pentosaceus (strain ATCC 25745 / CCUG 21536 / LMG 10740 / 183-1w): rsmA (Q03HF6; by sequence model)
- Pelagibacter ubique (strain HTCC1062): rsmA (Q4FMR0; by sequence model)
- Pelotomaculum thermopropionicum (strain DSM 13744 / JCM 10971 / SI): rsmA (A5D673; by sequence model)
- Persephonella marina (strain DSM 14350 / EX-H1): rsmA (C0QUE5; by sequence model)
- Phenylobacterium zucineum (strain HLK1): rsmA (B4RBS4; by sequence model)
- Phocaeicola vulgatus (strain ATCC 8482 / DSM 1447 / JCM 5826 / CCUG 4940 / NBRC 14291 / NCTC 11154) (Bacteroides vulgatus): rsmA (A6L1N4; by sequence model)
- Photobacterium profundum (strain SS9): rsmA (Q6LV41; by sequence model)
- Photorhabdus laumondii subsp. laumondii (strain DSM 15139 / CIP 105565 / TT01) (Photorhabdus luminescens subsp. laumondii): rsmA (Q7N8V7; by sequence model)
- Phytoplasma australiense: rsmA (B1V9I5; by sequence model)
- Picosynechococcus sp. (strain ATCC 27264 / PCC 7002 / PR-6) (Agmenellum quadruplicatum): rsmA (B1XIV9; by sequence model)
- Polaromonas naphthalenivorans (strain CJ2): rsmA (A1VUN7; by sequence model)
- Polaromonas sp. (strain JS666 / ATCC BAA-500): rsmA (Q121Q5; by sequence model)
- Porphyromonas gingivalis (strain ATCC 33277 / DSM 20709 / CIP 103683 / JCM 12257 / NCTC 11834 / 2561): rsmA (B2RHC2; by sequence model)
- Porphyromonas gingivalis (strain ATCC BAA-308 / W83): rsmA (Q7MXN7; by sequence model)
- Prochlorococcus marinus (strain AS9601): rsmA (A2BR00; by sequence model)
- Prochlorococcus marinus (strain MIT 9211): rsmA (A9B9Y0; by sequence model)
- Prochlorococcus marinus (strain MIT 9215): rsmA (A8G4P1; by sequence model)
- Prochlorococcus marinus (strain MIT 9301): rsmA (A3PCS3; by sequence model)
- Prochlorococcus marinus (strain MIT 9303): rsmA (A2CA51; by sequence model)
- Prochlorococcus marinus (strain MIT 9312): rsmA (Q31B19; by sequence model)
- Prochlorococcus marinus (strain MIT 9313): rsmA (Q7V7W0; by sequence model)
- Prochlorococcus marinus (strain MIT 9515): rsmA (A2BWR2; by sequence model)
- Prochlorococcus marinus (strain NATL1A): rsmA (A2C1Z5; by sequence model)
- Prochlorococcus marinus (strain NATL2A): rsmA (Q46L58; by sequence model)
- Prochlorococcus marinus (strain SARG / CCMP1375 / SS120): rsmA (Q7VCH7; by sequence model)
- Prochlorococcus marinus subsp. pastoris (strain CCMP1986 / NIES-2087 / MED4): rsmA (Q7V1E1; by sequence model)
- Prosthecochloris aestuarii (strain DSM 271 / SK 413): rsmA (B4S787; by sequence model)
- Proteus mirabilis (strain HI4320): rsmA (B4F2I2; by sequence model)
- Protochlamydia amoebophila (strain UWE25): rsmA (Q6ME80; by sequence model)
- Pseudoalteromonas translucida (strain TAC 125): rsmA (Q3IFD1; by sequence model)
- Pseudomonas aeruginosa (strain ATCC 15692 / DSM 22644 / CIP 104116 / JCM 14847 / LMG 12228 / 1C / PRS 101 / PAO1): rsmA (Q9I5U5; by sequence model)
- Pseudomonas fluorescens (strain ATCC BAA-477 / NRRL B-23932 / Pf-5): rsmA (Q4K4X5; by sequence model)
- Pseudomonas fluorescens (strain Pf0-1): rsmA (Q3K5T2; by sequence model)
- Pseudomonas putida (strain ATCC 47054 / DSM 6125 / CFBP 8728 / NCIMB 11950 / KT2440): rsmA (Q88QT6; by sequence model)
- Pseudomonas savastanoi pv. phaseolicola (strain 1448A / Race 6) (Pseudomonas syringae pv. phaseolicola (strain 1448A / Race 6)): rsmA (Q48NT7; by sequence model)
- Pseudomonas syringae pv. syringae (strain B728a): rsmA (Q4ZMG5; by sequence model)
- Pseudomonas syringae pv. tomato (strain ATCC BAA-871 / DC3000): rsmA (Q88A46; by sequence model)
- Psychrobacter arcticus (strain DSM 17307 / VKM B-2377 / 273-4): rsmA (Q4FT44; by sequence model)
- Psychrobacter cryohalolentis (strain ATCC BAA-1226 / DSM 17306 / VKM B-2378 / K5): rsmA (Q1QAR8; by sequence model)
- Psychromonas ingrahamii (strain DSM 17664 / CCUG 51855 / 37): rsmA (A1STS1; by sequence model)
- Ralstonia nicotianae (strain ATCC BAA-1114 / GMI1000) (Ralstonia solanacearum): rsmA (Q8Y219; by sequence model)
- Rhizobium etli (strain ATCC 51251 / DSM 11541 / JCM 21823 / NBRC 15573 / CFN 42): rsmA (Q2KA84; by sequence model)
- Rhizobium etli (strain CIAT 652): rsmA (B3PUU6; by sequence model)
- Rhizobium johnstonii (strain DSM 114642 / LMG 32736 / 3841) (Rhizobium leguminosarum bv. viciae): rsmA (Q1MJ01; by sequence model)
- Rhizobium leguminosarum bv. trifolii (strain WSM2304): rsmA (B5ZWD8; by sequence model)
- Rhizobium meliloti (strain 1021) (Ensifer meliloti) (Sinorhizobium meliloti): rsmA (Q92QZ1; by sequence model)
- Rhodococcus erythropolis (strain PR4 / NBRC 100887): rsmA (C1A383; by sequence model)
- Rhodococcus jostii (strain RHA1): rsmA (Q0S4T6; by sequence model)
- Rhodococcus opacus (strain B4): rsmA (C1AXY5; by sequence model)
- Rhodopirellula baltica (strain DSM 10527 / NCIMB 13988 / SH1): rsmA (Q7UIR4; by sequence model)
- Rhodopseudomonas palustris (strain ATCC BAA-98 / CGA009): rsmA (Q6N5B4; by sequence model)
- Rhodopseudomonas palustris (strain BisA53): rsmA (Q07LF4; by sequence model)
- Rhodopseudomonas palustris (strain BisB18): rsmA (Q215S4; by sequence model)
- Rhodopseudomonas palustris (strain BisB5): rsmA (Q135P2; by sequence model)
- Rhodopseudomonas palustris (strain HaA2): rsmA (Q2IX80; by sequence model)
- Rhodopseudomonas palustris (strain TIE-1): rsmA (B3Q9S4; by sequence model)
- Rhodospirillum rubrum (strain ATCC 11170 / ATH 1.1.1 / DSM 467 / LMG 4362 / NCIMB 8255 / S1): rsmA (Q2RXA9; by sequence model)
- Rickettsia africae (strain ESF-5): rsmA (C3PPC3; by sequence model)
- Rickettsia akari (strain Hartford): rsmA (A8GPG7; by sequence model)
- Rickettsia bellii (strain OSU 85-389): rsmA (A8GXS7; by sequence model)
- Rickettsia bellii (strain RML369-C): rsmA (Q1RK29; by sequence model)
- Rickettsia canadensis (strain McKiel): rsmA (A8EZN3; by sequence model)
- Rickettsia conorii (strain ATCC VR-613 / Malish 7): rsmA (Q92GV0; by sequence model)
- Rickettsia felis (strain ATCC VR-1525 / URRWXCal2) (Rickettsia azadi): rsmA (Q4UMV1; by sequence model)
- Rickettsia peacockii (strain Rustic): rsmA (C4K2J5; by sequence model)
- Rickettsia prowazekii (strain Madrid E): rsmA (O05952; by sequence model)
- Rickettsia rickettsii (strain Sheila Smith): rsmA (A8GT85; by sequence model)
- Rickettsia typhi (strain ATCC VR-144 / Wilmington): rsmA (Q68W66; by sequence model)
- Rippkaea orientalis (strain PCC 8801 / RF-1) (Cyanothece sp. (strain PCC 8801)): rsmA (B7JWJ7; by sequence model)
- Roseobacter denitrificans (strain ATCC 33942 / OCh 114) (Erythrobacter sp. (strain OCh 114)) (Roseobacter denitrificans): rsmA (Q164G1; by sequence model)
- Rubrobacter xylanophilus (strain DSM 9941 / JCM 11954 / NBRC 16129 / PRD-1): rsmA (Q1AXL9; by sequence model)
- Ruegeria pomeroyi (strain ATCC 700808 / DSM 15171 / DSS-3) (Silicibacter pomeroyi): rsmA (Q5LQN0; by sequence model)
- Ruegeria sp. (strain TM1040) (Silicibacter sp.): rsmA (Q1GI39; by sequence model)
- Saccharophagus degradans (strain 2-40 / ATCC 43961 / DSM 17024): rsmA (Q21MT0; by sequence model)
- Salinibacter ruber (strain DSM 13855 / M31): rsmA (Q2S0I2; by sequence model)
- Salmonella agona (strain SL483): rsmA (B5F771; by sequence model)
- Salmonella arizonae (strain ATCC BAA-731 / CDC346-86 / RSK2980): rsmA (A9MQG2; by sequence model)
- Salmonella choleraesuis (strain SC-B67): rsmA (Q57TH0; by sequence model)
- Salmonella dublin (strain CT_02021853): rsmA (B5FI34; by sequence model)
- Salmonella enteritidis PT4 (strain P125109): rsmA (B5R1S8; by sequence model)
- Salmonella gallinarum (strain 287/91 / NCTC 13346): rsmA (B5RGC2; by sequence model)
- Salmonella heidelberg (strain SL476): rsmA (B4TJ47; by sequence model)
- Salmonella newport (strain SL254): rsmA (B4T6L6; by sequence model)
- Salmonella paratyphi A (strain AKU_12601): rsmA (B5BL27; by sequence model)
- Salmonella paratyphi A (strain ATCC 9150 / SARB42): rsmA (Q5PDD9; by sequence model)
- Salmonella paratyphi B (strain ATCC BAA-1250 / SPB7): rsmA (A9MYM4; by sequence model)
- Salmonella paratyphi C (strain RKS4594): rsmA (C0Q5E7; by sequence model)
- Salmonella schwarzengrund (strain CVM19633): rsmA (B4TWT6; by sequence model)
- Salmonella typhi: rsmA (Q8Z9J7; by sequence model)
- Salmonella typhimurium (strain LT2 / SGSC1412 / ATCC 700720): rsmA (Q56016; by sequence model)
- Serratia proteamaculans (strain 568): rsmA (A8G9P0; by sequence model)
- Shewanella amazonensis (strain ATCC BAA-1098 / SB2B): rsmA (A1S9G5; by sequence model)
- Shewanella baltica (strain OS155 / ATCC BAA-1091): rsmA (A3D188; by sequence model)
- Shewanella baltica (strain OS185): rsmA (A6WK59; by sequence model)
- Shewanella baltica (strain OS195): rsmA (A9L438; by sequence model)
- Shewanella baltica (strain OS223): rsmA (B8EB35; by sequence model)
- Shewanella denitrificans (strain OS217 / ATCC BAA-1090 / DSM 15013): rsmA (Q12K59; by sequence model)
- Shewanella frigidimarina (strain NCIMB 400): rsmA (Q07YJ8; by sequence model)
- Shewanella halifaxensis (strain HAW-EB4): rsmA (B0TV52; by sequence model)
- Shewanella loihica (strain ATCC BAA-1088 / PV-4): rsmA (A3QBA3; by sequence model)
- Shewanella oneidensis (strain ATCC 700550 / JCM 31522 / CIP 106686 / LMG 19005 / NCIMB 14063 / MR-1): rsmA (Q8EB93; by sequence model)
- Shewanella pealeana (strain ATCC 700345 / ANG-SQ1): rsmA (A8H0V2; by sequence model)
- Shewanella piezotolerans (strain WP3 / JCM 13877): rsmA (B8CSX5; by sequence model)
- Shewanella putrefaciens (strain CN-32 / ATCC BAA-453): rsmA (A4Y435; by sequence model)
- Shewanella sediminis (strain HAW-EB3): rsmA (A8FRV2; by sequence model)
- Shewanella sp. (strain ANA-3): rsmA (A0L064; by sequence model)
- Shewanella sp. (strain MR-4): rsmA (Q0HLT2; by sequence model)
- Shewanella sp. (strain MR-7): rsmA (Q0HS06; by sequence model)
- Shewanella sp. (strain W3-18-1): rsmA (A1RMU8; by sequence model)
- Shewanella woodyi (strain ATCC 51908 / MS32): rsmA (B1KGH9; by sequence model)
- Shigella boydii serotype 18 (strain CDC 3083-94 / BS512): rsmA (B2U259; by sequence model)
- Shigella boydii serotype 4 (strain Sb227): rsmA (Q326I2; by sequence model)
- Shigella dysenteriae serotype 1 (strain Sd197): rsmA (Q32K43; by sequence model)
- Shigella flexneri: rsmA (Q83MG8; by sequence model)
- Shigella flexneri serotype 5b (strain 8401): rsmA (Q0T8E4; by sequence model)
- Shigella sonnei (strain Ss046): rsmA (Q3Z5V8; by sequence model)
- Shouchella clausii (strain KSM-K16) (Alkalihalobacillus clausii): rsmA (Q5WLW2; by sequence model)
- Sinorhizobium fredii (strain NBRC 101917 / NGR234): rsmA (C3M9C2; by sequence model)
- Sinorhizobium medicae (strain WSM419) (Ensifer medicae): rsmA (A6U7I6; by sequence model)
- Sodalis glossinidius (strain morsitans): rsmA (Q2NVX6; by sequence model)
- Sphingopyxis alaskensis (strain DSM 13593 / LMG 18877 / RB2256) (Sphingomonas alaskensis): rsmA (Q1GT31; by sequence model)
- Staphylococcus aureus (strain COL): rsmA (Q5HII3; by sequence model)
- Staphylococcus aureus (strain JH1): rsmA (A6TYW7; by sequence model)
- Staphylococcus aureus (strain JH9): rsmA (A5IQ45; by sequence model)
- Staphylococcus aureus (strain MRSA252): rsmA (Q6GJH8; by sequence model)
- Staphylococcus aureus (strain MSSA476): rsmA (Q6GBZ5; by sequence model)
- Staphylococcus aureus (strain MW2): rsmA (P66663; by sequence model)
- Staphylococcus aureus (strain Mu3 / ATCC 700698): rsmA (A7WYP0; by sequence model)
- Staphylococcus aureus (strain Mu50 / ATCC 700699): rsmA (Q932G1; by sequence model)
- Staphylococcus aureus (strain N315): rsmA (P66662; by sequence model)
- Staphylococcus aureus (strain NCTC 8325 / PS 47): rsmA (Q2G0T0; by sequence model)
- Staphylococcus aureus (strain Newman): rsmA (A6QEE6; by sequence model)
- Staphylococcus aureus (strain USA300 / TCH1516): rsmA (A8Z0Y8; by sequence model)
- Staphylococcus aureus (strain USA300): rsmA (Q2FJE9; by sequence model)
- Staphylococcus aureus (strain bovine RF122 / ET3-1): rsmA (Q2YVV2; by sequence model)
- Staphylococcus carnosus (strain TM300): rsmA (B9DLD0; by sequence model)
- Staphylococcus epidermidis (strain ATCC 12228 / FDA PCI 1200): rsmA (Q8CQU5; by sequence model)
- Staphylococcus epidermidis (strain ATCC 35984 / DSM 28319 / BCRC 17069 / CCUG 31568 / BM 3577 / RP62A): rsmA (Q5HRR2; by sequence model)
- Staphylococcus haemolyticus (strain JCSC1435): rsmA (Q4L3F0; by sequence model)
- Staphylococcus saprophyticus subsp. saprophyticus (strain ATCC 15305 / DSM 20229 / NCIMB 8711 / NCTC 7292 / S-41): rsmA (Q49V02; by sequence model)
- Streptococcus agalactiae serotype III (strain NEM316): rsmA (Q8E3D7; by sequence model)
- Streptococcus agalactiae serotype Ia (strain ATCC 27591 / A909 / CDC SS700): rsmA (Q3JZA5; by sequence model)
- Streptococcus agalactiae serotype V (strain ATCC BAA-611 / 2603 V/R): rsmA (Q8DXR8; by sequence model)
- Streptococcus equi subsp. equi (strain 4047): rsmA (C0M8P2; by sequence model)
- Streptococcus equi subsp. zooepidemicus (strain H70): rsmA (C0MF36; by sequence model)
- Streptococcus equi subsp. zooepidemicus (strain MGCS10565): rsmA (B4U0U9; by sequence model)
- Streptococcus gordonii (strain Challis / ATCC 35105 / BCRC 15272 / CH1 / DL1 / V288): rsmA (A8AUQ4; by sequence model)
- Streptococcus mutans serotype c (strain ATCC 700610 / UA159): rsmA (P59156; by sequence model)
- Streptococcus pneumoniae (strain 70585): rsmA (C1CA29; by sequence model)
- Streptococcus pneumoniae (strain ATCC 700669 / Spain 23F-1): rsmA (B8ZNY9; by sequence model)
- Streptococcus pneumoniae (strain ATCC BAA-255 / R6): rsmA (Q8DND3; by sequence model)
- Streptococcus pneumoniae (strain CGSP14): rsmA (B2IM67; by sequence model)
- Streptococcus pneumoniae (strain Hungary19A-6): rsmA (B1I8T7; by sequence model)
- Streptococcus pneumoniae (strain JJA): rsmA (C1CGR5; by sequence model)
- Streptococcus pneumoniae (strain P1031): rsmA (C1CMT3; by sequence model)
- Streptococcus pneumoniae (strain Taiwan19F-14): rsmA (C1CTN9; by sequence model)
- Streptococcus pneumoniae serotype 19F (strain G54): rsmA (B5E2H6; by sequence model)
- Streptococcus pneumoniae serotype 2 (strain D39 / NCTC 7466): rsmA (Q04II4; by sequence model)
- Streptococcus pneumoniae serotype 4 (strain ATCC BAA-334 / TIGR4): rsmA (Q97NN5; by sequence model)
- Streptococcus pyogenes serotype M1: rsmA (Q9A1I0; by sequence model)
- Streptococcus pyogenes serotype M12 (strain MGAS2096): rsmA (Q1JDL6; by sequence model)
- Streptococcus pyogenes serotype M12 (strain MGAS9429): rsmA (Q1JNI8; by sequence model)
- Streptococcus pyogenes serotype M18 (strain MGAS8232): rsmA (Q8P2N8; by sequence model)
- Streptococcus pyogenes serotype M2 (strain MGAS10270): rsmA (Q1JIN6; by sequence model)
- Streptococcus pyogenes serotype M28 (strain MGAS6180): rsmA (Q48VC6; by sequence model)
- Streptococcus pyogenes serotype M3 (strain ATCC BAA-595 / MGAS315): rsmA (P0DF12; by sequence model)
- Streptococcus pyogenes serotype M3 (strain SSI-1): rsmA (P0DF13; by sequence model)
- Streptococcus pyogenes serotype M4 (strain MGAS10750): rsmA (Q1J8J4; by sequence model)
- Streptococcus pyogenes serotype M5 (strain Manfredo): rsmA (A2RCH2; by sequence model)
- Streptococcus pyogenes serotype M6 (strain ATCC BAA-946 / MGAS10394): rsmA (Q5XDX4; by sequence model)
- Streptococcus sanguinis (strain SK36): rsmA (A3CQN5; by sequence model)
- Streptococcus thermophilus (strain ATCC BAA-250 / LMG 18311): rsmA (Q5M2L6; by sequence model)
- Streptococcus thermophilus (strain ATCC BAA-491 / LMD-9): rsmA (Q03IR2; by sequence model)
- Streptococcus thermophilus (strain CNRZ 1066): rsmA (Q5LY12; by sequence model)
- Streptococcus uberis (strain ATCC BAA-854 / 0140J): rsmA (B9DVT4; by sequence model)
- Streptomyces avermitilis (strain ATCC 31267 / DSM 46492 / JCM 5070 / NBRC 14893 / NCIMB 12804 / NRRL 8165 / MA-4680): rsmA (Q82HC3; by sequence model)
- Streptomyces coelicolor (strain ATCC BAA-471 / A3(2) / M145): rsmA (Q9K3R5; by sequence model)
- Streptomyces griseus subsp. griseus (strain JCM 4626 / CBS 651.72 / NBRC 13350 / KCC S-0626 / ISP 5235): rsmA (B1VUF9; by sequence model)
- Sulfurihydrogenibium sp. (strain YO3AOP1): rsmA (B2V963; by sequence model)
- Sulfurimonas denitrificans (strain ATCC 33889 / DSM 1251) (Thiomicrospira denitrificans (strain ATCC 33889 / DSM 1251)): rsmA (Q30NR7; by sequence model)
- Symbiobacterium thermophilum (strain DSM 24528 / JCM 14929 / IAM 14863 / T): rsmA (Q67JB9; by sequence model)
- Synechococcus elongatus (strain ATCC 33912 / PCC 7942 / FACHB-805) (Anacystis nidulans R2): rsmA (Q31RH6; by sequence model)
- Synechococcus sp. (strain ATCC 27144 / PCC 6301 / SAUG 1402/1) (Anacystis nidulans): rsmA (Q5N2S8; by sequence model)
- Synechococcus sp. (strain CC9311): rsmA (Q0I9S3; by sequence model)
- Synechococcus sp. (strain CC9605): rsmA (Q3AKE0; by sequence model)
- Synechococcus sp. (strain CC9902): rsmA (Q3AXF3; by sequence model)
- Synechococcus sp. (strain JA-2-3B'a(2-13)) (Cyanobacteria bacterium Yellowstone B-Prime): rsmA (Q2JMR8; by sequence model)
- Synechococcus sp. (strain JA-3-3Ab) (Cyanobacteria bacterium Yellowstone A-Prime): rsmA (Q2JVW2; by sequence model)
- Synechococcus sp. (strain RCC307): rsmA (A5GTK9; by sequence model)
- Synechococcus sp. (strain WH7803): rsmA (A5GLH7; by sequence model)
- Synechocystis sp. (strain ATCC 27184 / PCC 6803 / Kazusa): rsmA (P72666; by sequence model)
- Syntrophotalea carbinolica (strain DSM 2380 / NBRC 103641 / GraBd1) (Pelobacter carbinolicus): rsmA (Q3A3G8; by sequence model)
- Syntrophus aciditrophicus (strain SB): rsmA (Q2LSQ6; by sequence model)
- Thermobifida fusca (strain YX): rsmA (Q47SX4; by sequence model)
- Thermosynechococcus vestitus (strain NIES-2133 / IAM M-273 / BP-1): rsmA (P59157; by sequence model)
- Thermotoga maritima (strain ATCC 43589 / DSM 3109 / JCM 10099 / NBRC 100826 / MSB8): rsmA (Q9X1F1; by sequence model)
- Thermotoga neapolitana (strain ATCC 49049 / DSM 4359 / NBRC 107923 / NS-E): rsmA (B9K8F0; by sequence model)
- Thermotoga petrophila (strain ATCC BAA-488 / DSM 13995 / JCM 10881 / RKU-1): rsmA (A5IME8; by sequence model)
- Thermotoga sp. (strain RQ2): rsmA (B1LBH5; by sequence model)
- Thermus thermophilus (strain ATCC 27634 / DSM 579 / HB8): rsmA (Q5SM60; by sequence model)
- Thermus thermophilus (strain ATCC BAA-163 / DSM 7039 / HB27): rsmA (Q72GC7; by sequence model)
- Thiobacillus denitrificans (strain ATCC 25259 / T1): rsmA (Q3SGF7; by sequence model)
- Tolumonas auensis (strain DSM 9187 / NBRC 110442 / TA 4): rsmA (C4L9L4; by sequence model)
- Treponema denticola (strain ATCC 35405 / DSM 14222 / CIP 103919 / JCM 8153 / KCTC 15104): rsmA (Q73NS2; by sequence model)
- Treponema pallidum (strain DSM 117211 / Nichols): rsmA (O83357; by sequence model)
- Treponema pallidum subsp. pallidum (strain SS14): rsmA (B2S2T4; by sequence model)
- Trichormus variabilis (strain ATCC 29413 / PCC 7937) (Anabaena variabilis): rsmA (Q3M3F3; by sequence model)
- Ureaplasma parvum serovar 3 (strain ATCC 27815 / 27 / NCTC 11736): rsmA (B1AJP2; by sequence model)
- Ureaplasma parvum serovar 3 (strain ATCC 700970): rsmA (Q9PPN8; by sequence model)
- Ureaplasma urealyticum serovar 10 (strain ATCC 33699 / Western): rsmA (B5ZCB6; by sequence model)
- Variovorax paradoxus (strain S110): rsmA (C5CS95; by sequence model)
- Verminephrobacter eiseniae (strain EF01-2): rsmA (A1WS95; by sequence model)
- Vibrio atlanticus (strain LGP32) (Vibrio splendidus (strain Mel32)): rsmA (B7VIE2; by sequence model)
- Vibrio campbellii (strain ATCC BAA-1116): rsmA (A7MWC6; by sequence model)
- Vibrio cholerae serotype O1 (strain ATCC 39315 / El Tor Inaba N16961): rsmA (Q9KUS2; by sequence model)
- Vibrio cholerae serotype O1 (strain ATCC 39541 / Classical Ogawa 395 / O395): rsmA (A5F8N2; by sequence model)
- Vibrio parahaemolyticus serotype O3:K6 (strain RIMD 2210633): rsmA (Q87ST6; by sequence model)
- Vibrio vulnificus (strain CMCP6): rsmA (Q8DED2; by sequence model)
- Vibrio vulnificus (strain YJ016): rsmA (Q7MP86; by sequence model)
- Wigglesworthia glossinidia brevipalpis: rsmA (Q8D3I1; by sequence model)
- Wolbachia pipientis subsp. Culex pipiens (strain wPip): rsmA (B3CPY6; by sequence model)
- Wolbachia pipientis wMel: rsmA (Q73IR3; by sequence model)
- Wolbachia sp. subsp. Brugia malayi (strain TRS): rsmA (Q5GSM9; by sequence model)
- Wolbachia sp. subsp. Drosophila simulans (strain wRi): rsmA (C0R5G4; by sequence model)
- Xanthobacter versatilis: rsmA (A7IJ80; by sequence model)
- Xanthomonas campestris pv. campestris (strain 8004): rsmA (Q4UR39; by sequence model)
- Xanthomonas campestris pv. campestris (strain ATCC 33913 / DSM 3586 / NCPPB 528 / LMG 568 / P 25): rsmA (Q8PCE3; by sequence model)
- Xanthomonas campestris pv. campestris (strain B100): rsmA (B0RUI3; by sequence model)
- Xanthomonas citri pv. citri (strain 306): rsmA (Q8PP25; by sequence model)
- Xanthomonas euvesicatoria pv. vesicatoria (strain 85-10) (Xanthomonas campestris pv. vesicatoria): rsmA (Q3BX82; by sequence model)
- Xanthomonas oryzae pv. oryzae (strain KACC10331 / KXO85): rsmA (Q5GWB9; by sequence model)
- Xanthomonas oryzae pv. oryzae (strain MAFF 311018): rsmA (Q2NZI4; by sequence model)
- Xanthomonas oryzae pv. oryzae (strain PXO99A): rsmA (B2SPT3; by sequence model)
- Xylella fastidiosa (strain 9a5c): rsmA (Q9PBJ6; by sequence model)
- Xylella fastidiosa (strain Temecula1 / ATCC 700964): rsmA (Q87C85; by sequence model)
- Yersinia enterocolitica serotype O:8 / biotype 1B (strain NCTC 13174 / 8081): rsmA (A1JJF4; by sequence model)
- Yersinia pestis: rsmA (Q8ZIK5; by sequence model)
- Yersinia pestis (strain Pestoides F): rsmA (A4TQD8; by sequence model)
- Yersinia pestis bv. Antiqua (strain Angola): rsmA (A9QZZ0; by sequence model)
- Yersinia pestis bv. Antiqua (strain Antiqua): rsmA (Q1C0H5; by sequence model)
- Yersinia pestis bv. Antiqua (strain Nepal516): rsmA (Q1CMT2; by sequence model)
- Yersinia pseudotuberculosis serotype I (strain IP32953): rsmA (Q66EQ8; by sequence model)
- Yersinia pseudotuberculosis serotype IB (strain PB1/+): rsmA (B2K487; by sequence model)
- Yersinia pseudotuberculosis serotype O:1b (strain IP 31758): rsmA (A7FMC1; by sequence model)
- Yersinia pseudotuberculosis serotype O:3 (strain YPIII): rsmA (B1JKY3; by sequence model)
- Zymomonas mobilis subsp. mobilis (strain ATCC 31821 / ZM4 / CP4): rsmA (Q5NMX2; by sequence model)

Literature: PMID:7538324, PMID:15136037

Enzyme classification: EC 2.1.1.182, 16S rRNA (adenine(1518)-N(6)/adenine(1519)-N(6))-dimethyltransferase
Gene Ontology function: GO:0052908 16S rRNA (adenine(1518)-N(6)/adenine(1519)-N(6))-dimethyltransferase activity
Cross-references: EcoCyc RXN-11633; MetaCyc RXN-11633
Rhea entry RHEA:19609. (part 2 of 2)
